Category: Glycosyltransferase 6
Organism: Homo sapiens
Source: UniProt family, family

Members (5):
- A3GALT2, ABO, GBGT1, GGTA1, GLT6D1